fucoidan
Sus scrofa, Comparative Toxicogenomics Database, MeSH C007789

Interactions in context:
- [laminaran co-treated with fucoidan co-treated with Minerals] promotes the reaction [Lipopolysaccharides results in increased expression of TNF mRNA] (PMID 21948611)
